Organism: Paracoccidioides brasiliensis (strain Pb18)

Sub-pathway: L-methionine from S-methyl-5-thio-alpha-D-ribose 1-phosphate
Step 1 of 6: Methylthioribose-1-phosphate isomerase, gene MRI1, UniProt C1G9Q3, EC 5.3.1.23
  5-(methylsulfanyl)-alpha-D-ribose 1-phosphate = 5-(methylsulfanyl)-D-ribulose 1-phosphate [RHEA:19989]
  Location: Cytoplasm. Nucleus
  Function: Catalyzes the interconversion of methylthioribose-1-phosphate (MTR-1-P) into methylthioribulose-1-phosphate (MTRu-1-P).
  Evidence for the pathway: by sequence model
Step 2 of 6: Methylthioribulose-1-phosphate dehydratase, gene MDE1, UniProt C1G3Q0, EC 4.2.1.109
  5-(methylsulfanyl)-D-ribulose 1-phosphate = 5-methylsulfanyl-2,3-dioxopentyl phosphate + H2O [RHEA:15549]
  Cofactors: Zn(2+)
  Location: Cytoplasm
  Function: Catalyzes the dehydration of methylthioribulose-1-phosphate (MTRu-1-P) into 2,3-diketo-5-methylthiopentyl-1-phosphate (DK-MTP-1-P).
  Evidence for the pathway: by sequence model

Pathway: L-methionine biosynthesis via salvage pathway (amino-acid biosynthesis) in Paracoccidioides brasiliensis (strain Pb18).
